Drugs that inhibit folding or disposal of misfolded proteins
Misfolded Proteins: From Little Villains to Little Helpers in the Fight Against Cancer. Ansgar Brüning, et al. Front Oncol. 2015;5:47. PMC4338749, F1

Drugs that inhibit folding or disposal of misfolded proteins. Native mature proteins, nascent proteins, or misfolded proteins can be prevented from folding or refolding by small and large heat shock protein inhibitors, of which the hsp90 inhibitors based on geldanamycin and radicicol are currently the most advanced in clinical studies. To avoid accumulation of misfolded proteins, their degradation can be mediated by hsc70, which may divert these proteins either to lysosomes to be degraded by chaperone-mediated autophagy or, by specific ubiquitination, to proteasomes. In case of unmanageable amounts of misfolded proteins or proteasome inhibition, unspecific aggregation of these proteins may occur. These highly cytotoxic small protein aggregates can be sequestered in an HDAC6-dependent manner with the help of microtubules into large, perinuclear aggresomes near the microtubule organizing center. Inhibition of HDAC6 by tubacin, tubastatin, or ACY-1215 inhibits disposal of microaggregates and may enhance the toxicity of bortezomib and HSP inhibitors. Aggresomes are not final deposits but may be re-dissolved either en bloc by macroautophagy or by molecular segregation via p97/VCP and final degradation by proteasomes. The p97/VCP inhibitor eeyarestatin may inhibit this degradation pathway but also aggresome formation by interfering with ataxin-3. Eeyarestatin also inhibits both anterograde and retrograde transport of ER proteins. Induction of ER stress induces the unfolded protein response by sequestering BiP from membrane receptors ATF6, PERK, and IRE. The unfolded protein response leads to cytoprotective chaperone synthesis but also to the expression of pro-apoptotic CHOP, NOXA, and c-JUN-kinase activation in case of prolonged or unmanageable ER stress. ER stress may also be alleviated by autophagy, whose efficacy can be inhibited by the lysosomotropic anti-malaria drug chloroquine.

Text mining of the figure suggests these Homo sapiens genes: HDAC6, SAMD9L, LAMP1, ATF6
